Reaction: H2O + alpha-D-Ribose 1-methylphosphonate 5-triphosphate <-> Diphosphate + alpha-D-Ribose 1-methylphosphonate 5-phosphate (SABIO-RK)

Escherichia coli: alpha-D-ribose 1-methylphosphonate 5-triphosphate diphosphatase (EC 3.6.1.63), phnM (P16689). Source: Intermediates in the transformation of phosphonates to phosphate by bacteria (PMID 22089136).
  - H2O + alpha-D-Ribose 1-methylphosphonate 5-triphosphate => Diphosphate + alpha-D-Ribose 1-methylphosphonate 5-phosphate; rate law Michaelis-Menten; recombinant; pH 8.5, 30 °C; kcat 6.4 ± 0.3 s^-1, concentration(unknown compound) 1e-08 M, Km(alpha-D-Ribose 1-methylphosphonate 5-triphosphate) 5.6e-05 ± 1.2e-05 M, kcat/Km(alpha-D-Ribose 1-methylphosphonate 5-triphosphate) 1.1e+05 ± 2e+04 M^-1 s^-1, concentration(alpha-D-Ribose 1-methylphosphonate 5-triphosphate) 0 to 0.00075 M